Signalling map from SPIKE. Organism: Homo sapiens.

ROCK1 activates (+) DAPK3 by phosphorylation [PMID 17158456]
ROCK1 activates (+) MYL7 by phosphorylation [PMID 8702756, 11283607]
ROCK1 activates (+) MYL12B by phosphorylation [PMID 8702756, 11283607]
ROCK1 activates (+) MYL10 by phosphorylation [PMID 8702756, 11283607]
ROCK1 activates (+) MYL5 by phosphorylation [PMID 8702756, 11283607]
ROCK1 activates (+) MYL12A by phosphorylation [PMID 8702756, 11283607]
Calcium-Calmodulin complex activates (+) DAPK2 by physical interaction [PMID 10629061]
Calcium-Calmodulin complex activates (+) DAPK1 by physical interaction [PMID 9118961]
BCL2 inhibits (-) BECN1 by physical interaction [PMID 9765397, 16179260]
BCL2L1 inhibits (-) BECN1 by physical interaction [PMID 9765397, 17337444]
CTNNB1 inhibits (-) DAPK2 by transcription regulation [PMID 18957423]
E2F1 activates (+) DAPK2 by transcription regulation [PMID 18521079]
EPO activates (+) DAPK2 by indirect [PMID 18535204]
HSP90AA1 activates (+) DAPK1 by physical interaction. chaperone [PMID 16551624]
KLF6 activates (+) DAPK2 by transcription regulation [PMID 18521079]
DAPK2 inhibits (-) DAPK2 by phosphorylation [PMID 11230133]
DAPK2 activates (+) macroautophagy by indirect [PMID 11980920]
DAPK2 activates (+) membrane blebbing by indirect [PMID 10629061, 11980920]
MAP1B activates (+) DAPK1 by physical interaction [PMID 18195017]
MAP1LC3B activates (+) macroautophagy [PMID 11060023]
MIB1 inhibits (-) DAPK1 by ubiquitination [PMID 12351649]
Myosin (muscle) activates (+) Muscle Contraction by indirect [PMID 2694808, 8388631, 8874491]
NEO1 activates (+) DAPK1 by physical interaction [PMID 18583991]
PTPRF activates (+) DAPK1 by dephosphorylation [PMID 17803936]
Protein phosphatase 2A activates (+) DAPK1 by dephosphorylation [PMID 18806755]
RPS6KA1 inhibits (-) DAPK1 by phosphorylation [PMID 16213824]
RPS6KA3 inhibits (-) DAPK1 by phosphorylation [PMID 16213824]
SMAD2 activates (+) DAPK1 by transcription regulation [PMID 11740493]
SMAD3 activates (+) DAPK1 by transcription regulation [PMID 11740493]
SMAD4 activates (+) DAPK1 by translational regulation [PMID 11740493]
SRC inhibits (-) DAPK1 by phosphorylation [PMID 17803936]
TLN1 activates (+) ITGB1 by physical interaction [PMID 19118212]
UNC5B activates (+) DAPK1 by physical interaction. binding to DAPk in absence of ligand leads to dephosphorylation of DAPk on Ser308 and activation [PMID 15729359]
filamentous actin activates (+) myosin II [PMID 143236]
RPL13A inhibits (-) Translation of Inflammatory Genes by transcription regulation [PMID 19535251]
RPL13A inhibits (-) DAPK3 by translational regulation [PMID 18995835]
RPL13A inhibits (-) DAPK1 by translational regulation [PMID 18995835]
DAPK3 inhibits (-) RPL13A by phosphorylation [PMID 18995835]
DAPK3 activates (+) DAPK3 by phosphorylation [PMID 15611134]
DAPK3 activates (+) MYL9 by phosphorylation [PMID 11384979]
DAPK3 activates (+) MYL2 by phosphorylation [PMID 11384979]
DAPK3 activates (+) MYL11 by phosphorylation [PMID 11384979]
DAPK3 activates (+) CDKN1A by phosphorylation. phosphorylation increases protein half life [PMID 15001356]
DAPK3 activates (+) AR by physical interaction [PMID 18084323]
DAPK3 activates (+) PPP1R14A by dephosphorylation [PMID 11287002]
DAPK3 inhibits (-) PPP1R12A by phosphorylation [PMID 11226254]
DAPK3 activates (+) NR3C1 by dephosphorylation [PMID 18084323]
DAPK3 activates (+) macroautophagy by indirect [PMID 15367680]
DAPK3 activates (+) MYL7 by phosphorylation [PMID 10356987, 11781833, 15096528]
DAPK3 activates (+) MYL12B by phosphorylation [PMID 10356987, 11781833, 15096528]
DAPK3 activates (+) MYL10 by phosphorylation [PMID 10356987, 11781833, 15096528]
DAPK3 activates (+) MYL5 by phosphorylation [PMID 10356987, 11781833, 15096528]
DAPK3 activates (+) MYL12A by phosphorylation. Ser 19 and Thr20 [PMID 10356987, 11781833, 15096528]
PPP1R14A inhibits (-) PPP1R12A by physical interaction [PMID 15124925]
PPP1R12A inhibits (-) MYL7 by dephosphorylation [PMID 15124925]
PPP1R12A inhibits (-) MYL12B by dephosphorylation [PMID 15124925]
PPP1R12A inhibits (-) MYL10 by dephosphorylation [PMID 15124925]
PPP1R12A inhibits (-) MYL5 by dephosphorylation [PMID 15124925]
PPP1R12A inhibits (-) MYL12A by dephosphorylation [PMID 15124925]
alpha- /beta1 integrin activates (+) cell adhesion by indirect [PMID 17543136]
alpha- /beta1 integrin inhibits (-) Cell death by anoikis by indirect [PMID 9330874]
alpha- /beta1 integrin activates (+) cell motility by indirect [PMID 11082276]
cell adhesion inhibits (-) Cell death by anoikis by indirect [PMID 9330874]
Cell death by anoikis activates (+) Apoptosis by indirect [PMID 18708031]
MTOR activates (+) RPS6KB1 by phosphorylation [PMID 9465032]
MTOR inhibits (-) macroautophagy by indirect [PMID 16226444, 17928127]
TP53 activates (+) Apoptosis by indirect [PMID 10101801]
TP53 activates (+) DAPK1 by transcription regulation [PMID 15608685]
BECN1 activates (+) macroautophagy by indirect [PMID 10625637, 12967324, 17928127]
CDKN2A inhibits (-) MDM2 by physical interaction. ARF is a protein product of the cdkn2a locus: its ability to bind mdm2 resulted in control of tp53 [PMID 12209154, 16915296]
MDM2 inhibits (-) TP53 by physical interaction [PMID 11331603, 19579266, 20639885]
MAPK1 activates (+) DAPK1 by phosphorylation [PMID 15616583]
MAPK3 activates (+) DAPK1 by phosphorylation [PMID 15616583]
MAPK4 activates (+) DAPK1 by phosphorylation [PMID 15616583]
MAPK6 activates (+) DAPK1 by phosphorylation [PMID 15616583]
DAPK1 activates (+) DAPK3 by phosphorylation [PMID 15367680]
DAPK1 inhibits (-) alpha- /beta1 integrin by indirect [PMID 12370243]
DAPK1 activates (+) BECN1 by phosphorylation. DAPK1 phosphorylates Beclin-1 on its BH3 domain, and releases the inhibitory Bcl-xl from it. [PMID 19180116, 19395874]
DAPK1 activates (+) CDKN2A by indirect [PMID 11146619]
DAPK1 inhibits (-) MAPK1 by physical interaction [PMID 15616583]
DAPK1 inhibits (-) MAPK3 by physical interaction [PMID 15616583]
DAPK1 inhibits (-) MAPK4 by physical interaction [PMID 15616583]
DAPK1 inhibits (-) MAPK6 by physical interaction [PMID 15616583]
DAPK1 inhibits (-) DAPK1 by phosphorylation. Ser308 [PMID 11579085]
DAPK1 inhibits (-) MAPK7 by physical interaction [PMID 15616583]
DAPK1 activates (+) MYL7 by phosphorylation [PMID 11485996, 14600263, 15002035]
DAPK1 activates (+) MYL12B by phosphorylation [PMID 11485996, 14600263, 15002035]
DAPK1 activates (+) MYL10 by phosphorylation [PMID 11485996, 14600263, 15002035]
DAPK1 activates (+) MYL5 by phosphorylation [PMID 11485996, 14600263, 15002035]
DAPK1 activates (+) MYL12A by phosphorylation [PMID 11485996, 14600263, 15002035]
DAPK1 inhibits (-) TSC2 by phosphorylation [PMID 18974095]
DAPK1 inhibits (-) CAMKK2 by phosphorylation [PMID 15209507]
DAPK1 activates (+) TPM1 by phosphorylation [PMID 17895359]
DAPK1 inhibits (-) RPS6 by phosphorylation [PMID 17087515]
DAPK1 regulates (effect not stated) STX1A by phosphorylation [PMID 12730201]
DAPK1 activates (+) PRKD1 by phosphorylation [PMID 17703233]
DAPK1 regulates (effect not stated) MCM3 by phosphorylation [PMID 18283219]
MAPK7 activates (+) DAPK1 by phosphorylation [PMID 15616583]
MYL7 activates (+) myosin II [PMID 10047526]
MYL12B activates (+) myosin II [PMID 10047526]
MYL10 activates (+) myosin II [PMID 10047526]
MYL5 activates (+) myosin II [PMID 10047526]
MYL12A activates (+) myosin II [PMID 10047526]
myosin II activates (+) membrane blebbing by dephosphorylation [PMID 9456322]
myosin II activates (+) stress fiber formation by indirect [PMID 14600263]
TSC2 inhibits (-) MTOR [PMID 12172553]
TPM1 activates (+) stress fiber formation by indirect [PMID 17895359]
PRKD1 activates (+) necrotic cell death by indirect [PMID 17703233]
LC3 (Atg8/MAP1LC3B) -PE conjugation consists of MAP1LC3B
myosin phosphatase consists of PPP1R12A
mTOR complex1 consists of MTOR
interferon (IFN)-gamma-activated inhibitor of translation consists of RPL13A
Tuberous sclerosis complex1-2 complex consists of TSC2
Class III PI3K consists of BECN1

Genes (57): AR, BCL2, BCL2L1, BECN1, CAMKK2, CDKN1A, CDKN2A, CTNNB1, DAPK1, DAPK2, DAPK3, E2F1, EPO, HSP90AA1, ITGB1, KLF6, MAP1B, MAP1LC3B, MAPK1, MAPK3, MAPK4, MAPK6, MAPK7, MCM3, MDM2, MIB1, MTOR, MYL10, MYL11, MYL12A, MYL12B, MYL2, MYL5, MYL7, MYL9, NEO1, NR3C1, PPP1R12A, PPP1R14A, PRKD1, PTPRF, ROCK1, RPL13A, RPS6, RPS6KA1, RPS6KA3, RPS6KB1, SMAD2, SMAD3, SMAD4, SRC, STX1A, TLN1, TP53, TPM1, TSC2, UNC5B

Map: DAPk family
Death Associated Protein Kinase (DAPk, DAPK1) is a Ca2+/calmodulin regulated Ser/Thr kinase that functions in several cell death programs. It has numerous cellular substrates that mediate its various cellular functions, which include apoptosis, autophagy, programmed necrosis, as well as other substrates whose functional significance have not yet been identified. DAPk localizes to the cytoskeleton, and can phosphorylate and/or regulate several cytoskeletal proteins, thereby influencing membrane blebbing, cellular adhesion and motility, events which can accompany cell death or occur independently. DAPk in turn is regulated post-transcriptionally by phosphorylation and dephosphorylation events, including a critical inhibitory autophosphorylation on Ser308, and under certain circumstances, at the level of transcription and protein stability. Significantly, DAPk is a tumor suppressor gene whose expression is lost in numerous human malignancies, mostly through promoter hypermethylation, and has been used as a diagnostic and prognostic tool to evaluate disease severity, progression, metastatic rate and recurrence. DAPk is the founding member of a family of highly related kinases, which include DRP-1 (DAPK2) and ZIPk (DAPK3), which share several of DAPk’s functions and substrates. The human ZIPk sequence has significantly diverged from its mouse orthologue, Dlk, which is reflected in different subcellular localizations and functions; only those shown for the human protein are represented by this map. | ||| | | | |